Pharmacokinetic model structure of udenafil
Population pharmacokinetic analysis to recommend the optimal dose of udenafil in patients with mild and moderate hepatic impairment. Anhye Kim, et al. Br J Clin Pharmacol. 2016 Aug;82(2):389-398. PMC4972155, F1

Pharmacokinetic model structure of udenafil. It was assumed that the central and peripheral volumes of distribution for udenafil (V p/F and V p2/F) are equal to the central and peripheral volumes of distribution for DA‐8164, respectively. ALAG absorption lag time; CLm/F·f m clearance of DA‐8164; CLp/F clearance of udenafil except the metabolic pathway to DA‐8164; CLpm/F metabolic clearance of udenafil to DA‐8164; k a absorption rate constant; M udenafil metabolite (DA‐8164); P parent drug (udenafil); Qm/F·f m inter‐compartmental clearance of DA‐8164; Qp/F inter‐compartmental clearance of udenafil
